Candidate Homo sapiens genes, from OCR of the figure and alias matching: AHR, ARNT, CYP1A1, NFATC1

Caption: Smoking exposure induces osteoclast differentiation through the AhR pathway, leading to osteoporosis. Dotted lines represent release, arrows represent promotion.
Paper: An Overlooked Bone Metabolic Disorder: Cigarette Smoking-Induced Osteoporosis. Weidong Weng, et al. Genes (Basel). 2022 May;13(5):806. PMC9141076, F3
Pathway figure: An Overlooked Bone Metabolic Disorder: Cigarette Smoking-Induced Osteoporosis
